MNXR194764: molybdenum cofactor cytidylyltransferase

Reaction: CMP (MNXM1103302) + Mo-molybdopterin (MNXM1104368) + MocA (MNXM1137190) = Enzyme-ligand complex (MNXM162296)
Not balanced or not checked.
Compounds:
- CMP (MNXM1103302; chebi:60377), C9H12N3O8P, charge -2, SMILES NC1=NC(=O)N([C@@H]2O[C@H](COP(=O)([O-])[O-])[C@@H](O)[C@H]2O)C=C1
- Mo-molybdopterin (MNXM1104368; chebi:71302), C10H10MoN5O9PS2, charge -4, SMILES NC1=NC2=C(N[C@H]3C4=C(S[Mo-](=O)(=O)([O-])S4)[C@@H](COP(=O)([O-])[O-])O[C@H]3N2)C(=O)N1
- MocA (MNXM1137190; sabiorkM:31421)
- Enzyme-ligand complex (MNXM162296; sabiorkM:29030)
EC numbers: 2.7.7.76 (molybdenum cofactor cytidylyltransferase)

The same reaction in each source database:
- SABIO-RK 15302: CMP + Mo-Molybdopterin + MocA = Enzyme-ligand complex
